Reaction: 3-fumarylpyruvate fumarylhydrolase
KEGG reaction R01085

[Equation]
3-Fumarylpyruvate + H2O <=> Fumarate + Pyruvate

[Compounds]
* H2O (C00001, H2O)
* Pyruvate (C00022, C3H4O3)
* Fumarate (C00122, C4H4O4)
* 3-Fumarylpyruvate (C02514, C7H6O6)

[Substrate-product pairs]
* Pyruvate / 3-Fumarylpyruvate (RC00326)
* Fumarate / 3-Fumarylpyruvate (RC00446)

[Pathways]
* Tyrosine metabolism (map00350)
* Metabolic pathways (map01100)
* Microbial metabolism in diverse environments (map01120)

[Enzymes]
* 3-fumarylpyruvate hydrolase (EC 3.7.1.20)
* acylpyruvate hydrolase (EC 3.7.1.5)

[Orthologs]
* acylpyruvate hydrolase (FAHD1, K01557): human FAHD1; budding yeast FMP41; Arabidopsis AT3G16700, AT4G15940
* acylpyruvate hydrolase (K16164)
* fumarylpyruvate hydrolase (nagK, K16165)

[Cross-references]
* RHEA: 26171
